Poly-(R)-3-hydroxybutanoate biosynthesis in Thiocystis violacea

Class: Biopolymer metabolism

Member: Acetyl-CoA acetyltransferase, gene phaA, UniProt P45363, EC 2.3.1.9
  2 acetyl-CoA = acetoacetyl-CoA + CoA [RHEA:21036]
  Location: Cytoplasm
  Evidence for the pathway: experimental (PMID:7763384)
Member: Poly(3-hydroxyalkanoate) polymerase subunit PhaC, gene phaC, UniProt P45366, EC 2.3.1.-
  (3R)-3-hydroxybutanoyl-CoA + [(3R)-hydroxybutanoate](n) = [(3R)-hydroxybutanoate](n+1) + CoA [RHEA:15405]
  Location: Cytoplasm
  Function: Polymerizes D(-)-3-hydroxybutyryl-CoA to create PHB which consists of thousands of hydroxybutyrate molecules linked end to end. PHB serves as an intracellular energy reserve material when cells grow under conditions of nutrient limitation.
Member: Poly(3-hydroxyalkanoate) polymerase subunit PhaE, gene phaE, UniProt P45367
  Location: Cytoplasm
  Function: Polymerizes D(-)-3-hydroxybutyryl-CoA to create polyhydroxybutyrate (PHB) which consists of thousands of hydroxybutyrate molecules linked end to end. This subunit has no catalytic activity but enhances the activity of PhaC, the catalytic subunit.
